Organism: Pyrobaculum islandicum (strain DSM 4184 / JCM 9189 / GEO3)

Member: Pyridoxal 5'-phosphate synthase subunit PdxT, gene pdxT (Pisl_1336), UniProt A1RU67, EC 4.3.3.6, 3.5.1.2
  aldehydo-D-ribose 5-phosphate + D-glyceraldehyde 3-phosphate + L-glutamine = pyridoxal 5'-phosphate + L-glutamate + phosphate + 3 H2O + H(+) [RHEA:31507]
  L-glutamine + H2O = L-glutamate + NH4(+) [RHEA:15889]
  Function: Catalyzes the hydrolysis of glutamine to glutamate and ammonia as part of the biosynthesis of pyridoxal 5'-phosphate. The resulting ammonia molecule is channeled to the active site of PdxS.
  Evidence for the pathway: by sequence model

Pathway: pyridoxal 5'-phosphate biosynthesis (cofactor biosynthesis) in Pyrobaculum islandicum (strain DSM 4184 / JCM 9189 / GEO3).
